aroclor 1242
organism not stated, Comparative Toxicogenomics Database, MeSH C027423

Interactions in context:
- aroclor 1242 inhibits the reaction [(1R-(exo,exo))-3-(4-fluorophenyl)-8-methyl-8- azabicyclo(3.2.1)octane-2-carboxylic acid, methyl ester binds to SLC6A3 protein] (PMID 23933243)
